Regulon: LexA regulon
Species: Staphylococcus aureus subsp. aureus N315
Database: RegPrecise 3
Biological process: SOS response
Effector: DNA damage
Regulator family: LexA
Regulator locus tag: SA1174
Regulog: LexA - Staphylococcaceae
Regulator type: Transcription factor
Regulation mode: repressor
Size: 16 genes in 10 operons
Method: comparative genomics reconstruction; positions are relative to the first gene's start codon

Regulated operons:
- parE-parC. Site: AAACGAACGTACGTTTGCAG at -32 (score 5.3). Genes: parE (SA1188): DNA topoisomerase IV subunit B; parC (SA1189): DNA topoisomerase IV subunit A.
- lexA. Sites: CCTAGAACATTTGTTTGTAT at -132 (score 4.9); TAACGAACAAATGTTTGTTT at -74 (score 5.6). Genes: lexA (SA1174): SOS regulatory LexA protein.
- uvrB-uvrA. Site: TTACGAACAAACGTTTGCTT at -107 (score 5.4). Genes: uvrB (SA0713): excinuclease ABC subunit B; uvrA (SA0714): exinuclease ABC subunit A.
- sbcD-sbcC. Site: AAGCGAACAAATGTTCTATA at -31 (score 5.3). Genes: sbcD (SA1180): exonuclease SbcD; sbcC (SA1181): exonuclease SbcC.
- SA1975-SA1974-SA1973. Site: ACCCGAAAATATGTTCGTGT at -66 (score 4.9). Genes: SA1975: predicted membrane-bound hydrolase; SA1974: UDP-N-acetylglucosamine pyrophosphorylase; SA1973: hemolysin III.
- SA1749. Site: AACAGAACATATGTTCGTAT at -133 (score 5.7). Genes: SA1749: hypothetical protein.
- SA0684-SA0683. Site: CACAGAACGTTTGTTCGGTA at -124 (score 4.8). Genes: SA0684: putative permease; SA0683: 7-cyano-7-deazaguanine reductase.
- recA. Sites: ATAAGCACGTTTGTTCGTTT at -145 (score 5.1); ATACGAACAAATATTCGCAA at -102 (score 5.4). Genes: recA (SA1128): recombinase A.
- SA1738. Site: AACAGAACACATGTTCGTAT at -51 (score 5.3). Genes: SA1738: SPBc2 prophage-derived uncharacterized protein.
- uvrX. Sites: AACAGAACATTTGTTCTAAA at -79 (score 5); AATAGAACACGTGTTCGTAT at -51 (score 4.8). Genes: uvrX (SA1196): Putative UV-damage repair protein.
